TFF3: innate immunity interactions
Curated in InnateDB. Organism: Homo sapiens.

SP1 interacts with TFF3 (physical association; TFF3 dna). chromatin immunoprecipitation assay, epithelial cell, colonic cell line, PMID 24743382
TFF3 interacts with MUC3A (physical association; MUC3A dna). coimmunoprecipitation, epithelial cell, colonic adenocarcinoma cell line, PMID 16823775